Causal activity model. Organism: Mus musculus.

1. activity of Jmjd8 [mutant phenotype: PMID 34957483]
   is causally upstream of or within interferon-mediated signaling pathway [mutant phenotype: PMID 34957483]

2. activity of Jmjd8 [mutant phenotype: PMID 34957483]
   is causally upstream of or within chronic inflammatory response [mutant phenotype: PMID 34957483]

3. activity of Jmjd8 [mutant phenotype: PMID 34957483]
   is causally upstream of or within step 4 (response to insulin) [mutant phenotype: PMID 34957483]

4. response to insulin
   occurs in: adipocyte [PMID 34957483]

5. activity of Jmjd8 [mutant phenotype: PMID 34957483]
   is causally upstream of or within step 6 (response to nutrient) [mutant phenotype: PMID 34957483]

6. response to nutrient
   occurs in: adipocyte [PMID 34957483]

7. activity of Jmjd8 [mutant phenotype: PMID 34957483]
   is causally upstream of or within step 8 (response to glucose) [mutant phenotype: PMID 34957483]

8. response to glucose
   occurs in: adipocyte [PMID 34957483]

9. activity of Jmjd8 [mutant phenotype: PMID 34957483]
   is causally upstream of or within step 10 (metabolic process) [mutant phenotype: PMID 34957483]

10. metabolic process
   happens during: response to dietary excess [PMID 34957483]

11. activity of Jmjd8 [mutant phenotype: PMID 34957483]
   is causally upstream of or within regulation of transcription by RNA polymerase II [mutant phenotype: PMID 34957483]

12. activity of Irf3 [mutant phenotype: PMID 34957483]
   is causally upstream of or within step 13 (inflammatory response) [mutant phenotype: PMID 34957483]

13. inflammatory response
   occurs in: adipocyte [PMID 34957483]

14. activity of Irf3 [mutant phenotype: PMID 34957483]
   is causally upstream of or within step 15 (response to insulin) [mutant phenotype: PMID 34957483]

15. response to insulin
   occurs in: adipocyte [PMID 34957483]

16. protein binding, enabled by Irf3 [physical interaction: PMID 34957483]

17. protein binding, enabled by Jmjd8 [physical interaction: PMID 34957483]

Gene products: Irf3, Jmjd8

Model: Jmjd8, Irf3 mouse PMID:34957483